Organism: Homo sapiens

Regulation collected from pathway and interaction resources:
- COPS2+COPS3+COPS4+COPS5+COPS6+COPS7A+COPS7B+GPS1 complex activates [this gene product] [SPIKE; PMID 12732143]
- PTK2 (Focal adhesion kinase 1) acts on [this gene product] [HPRD, PhosphoPoint; PMID 16620772]
- Signalling regulators without a cited paper, each inhibits [this gene product]: FBXO11, MDM2 [Wang]
- Binding partners, no direction known: BTRC [HINT, InnateDB, SPIKE; PMID 17318178, 32051583, 10713156]; CDC34 [HINT, HPRD; PMID 11675391]; COPS5 [HINT, InnateDB; PMID 19615732, 25144743, 31444342, 34642328, 38332366, 21145461]; COPS6 [HINT, InnateDB; PMID 19615732, 25144743, 31444342, 34642328, 21145461]; CUL1 [Cui2007, DIP, HINT, HPRD, InnateDB, IntAct, Lit-BM-17, SPIKE, Wang; PMID 18264111, 18723677, 21765416, 10597293, 10713156, 10772955, 16620772, 16861300, 17318178, 17914462, 19245792, 19713960, 21102408, 21145461, 24949976, 32051583, 32726803, 33536622, 37653169, 16503656, 18274552, 18805092, 22474075]; CUL3 [HINT, HPRD, InnateDB, Lit-BM-17; PMID 10597293, 17192413, 33961781, 34591642, 38332366, 10500095, 16620772, 21145461, 16503656, 18274552]; CUL5 [HINT, InnateDB, Lit-BM-17; PMID 10597293, 18805092, 33961781, 34518685, 21145461, 18274552]; ELOC [HINT, InnateDB; PMID 38670995, 21145461]; FEM1B [HINT, InnateDB; PMID 38670995, 21145461]; KHNYN [HINT, IntAct; PMID 30659753, 30857167]; NAE1 [HINT, HPRD, InnateDB, Lit-BM-17, SPIKE; PMID 14690597, 17220875, 18264111, 18652489, 20129059, 33857374, 16620772, 21145461, 16503656, 18274552, 17145710]; [this gene product] [HINT, HPRD; PMID 33665565, 9857030]; NUB1 [HINT, HPRD, Lit-BM-17, SPIKE; PMID 11259415, 11585840, 12816948, 16877356, 17549501, 20101219, 34642328, 16503656]; PARP1 [HINT, HPRD; PMID 16620772, 30804002]; PSMD4 [HINT, HPRD; PMID 11585840, 33665565]; RPL11 [HINT, IntAct, SPIKE; PMID 18274552, 19713960]; RPS20 [IntAct, SPIKE; PMID 18274552]; RPS3 [IntAct, SPIKE; PMID 18274552]; SENP8 [BioGRID, HINT, HPRD, Lit-BM-17, SPIKE; PMID 12759363, 15567417, 19328766, 15775960, 17440617, 30804002, 34642328, 17145710]; TP53 [HINT, HPRD, Wang; PMID 17098746, 22653443, 16620772]; UBC [HINT, Lit-BM-17, SPIKE; PMID 19782077, 23105008, 18274552, 21145461]; UBE2D2 [DIP, HINT, Lit-BM-17; PMID 17206147, 32051583]; UBE2M [AlzPathway, DIP, HINT, HPRD, IntAct, SPIKE; PMID 15192323, 18264111, 21765416, 10207026, 10828074, 16620772, 17220875, 17353931, 17914462, 19245792, 19713960, 24949976, 30804002, 33961781, 34642328, 35271311, 25416956, 17145710]; UCHL1 [HPRD, IntAct, SPIKE; PMID 16169070, 32814053]; UCHL3 [HINT, HPRD, Lit-BM-17, SPIKE; PMID 14673145, 9790970, 16503656, 16713569]

Intercellular roles and location: intracellular

Target: NEDD8
Identifier: Q15843
Protein name: Ubiquitin-like protein NEDD8